Pathway figure: Eicosanoids in Metabolic Syndrome
Paper: Eicosanoids in Metabolic Syndrome. James P. Hardwick, et al. Adv Pharmacol. ;66:157-266. PMC3675900, F2
Automatic matches of the figure's words to Homo sapiens gene names (unchecked): CD36, FADS2, ELOVL5, FADS1, PGD, LTB, COPD

Caption: Arachidonic acid (AA) is obtained either directly from diet or synthesis from linoleic acid. This existence of PLA2 in serum lipoproteins provides local release of arachidonic acid from membrane phospholipids and a source of eicosanoids to control inflammation, immune cell function and tissue-specific control of metabolism. Linoleic acid is converted to arachidonic acid by a series of fatty acid desaturase (FADS) and elongase (ELVOL) to produce AA. In humans, there is approximately 100 g of AA distributed between tissue and membrane compartment that have varying turnover rate depending on the metabolic needs of the tissue. Phospholipid AA incorporation occurs through the de novo Kennedy pathway or the Land's membrane remodeling pathway that requires AA-CoA. The remodeling of membrane PL can occur by the Lands pathway that uses lysophospholipid:acyl-CoA acyltransferase (LPLAT) or a CoA-independent transacylase pathway. AA released from membrane phospholipids can be used either to remodel phospholipid membranes or to synthesize eicosanoids, by the prostaglandin, leukotriene, cytochrome P4502 epoxygenase (CYP2), or the cytochrome P450 ω P4504 (CYP4) pathways. The biologically potent autocoid lipids of the series-2 prostanoids and series-4 leukotrienes initiate their biological effects by generally activating prostanoid and leukotriene receptors to initiate a proinflammatory response and activation of nuclear hormone receptor (NHR) and anti-inflammatory response. The CYP2 epoxygenase, epoxyeicosatrienoic acids (EET) also initiate their biological responses through presently unidentified membrane receptors and activation of peroxisome proliferator activated receptors (PPARs). In contrast, the CYP4 ω-hydroxylase metabolite's mechanism of action has not been identified. It is presently believed that 20-hydroxyeicosatetraenoic acid (20-HETE) directly interacts with membrane protein channels to elicit their potent vasculature constrictive and proinflammatory responses. Unlike our extensive understanding of eicosanoids' role in immune cell regulation during inflammation and their function in the cardiovascular system, our understanding of their role in the control of intermediary metabolism is lacking as revealed by our spare knowledge of their metabolic effects. By the use of drugs that inhibit eicosanoid synthesis, including the nonsteroidal antiinflammatory drugs (NSAID), we are able to modulate the cardinal signs of inflammation, pain, heat, redness, edema, and loss of function through possible metabolism by CYP2 epoxygenase resulting in reduced synthesis of EETs and channeling of AA to different eicosanoid metabolic pathways. CYP2C8 metabolizes many of the currently prescribed NSAIDs, and Montelukast inhibits CYP2C8, while CDC, a metabolite of ciprofazacin, inhibits 12/15-lipoxygenase. (For color version of this figure, the reader is referred to the online version of this book).
